Regulated entity: BAD
Type: protein
Organism: Homo sapiens
Identifier: Q92934
Protein name: Bcl2-associated agonist of cell death

Curated causal relations that act on it:
LGALS3 (Galectin-3) stabilizes BAD (indirect).
  Evidence (PMID 21821001; Homo sapiens, K-562 cell): Our study also showed that a number of K562 cells survived despite the apoptotic stimuli. Within these surviving cells, galectin-3 was upregulated through newly synthesized protein. Notably, inducible galectin-3, which stabilized the pro-survival Bcl-2 family proteins Mcl-1, Bcl-xL, and Bcl-2, was essential for anti-apoptosis. Unpredictably, GSK-3β was critical for inducible galectin-3 expression as well as for cell survival. As summarized in Fig. 4C, we not only found inducible galectin-3 has an anti-apoptotic effect, but we also identified a GSK-3β-regulated mechanism for apoptotic resistance in K562 cells.

NPTX1 (Neuronal pentraxin-1) up-regulates the quantity of BAD (indirect).
  Evidence (PMID 31113871; Homo sapiens, MHCC-97 cell, SMMC-7721 cell): We found that the protein levels of BCL2-associated agonist of cell death (BAD) and BCL2-associated X protein (BAX) were increased in NPTX1-overexpressing SMMC-7721 and MHCC-97h cells relative to control cells. In contrast, decreased levels of myeloid cell leukemia sequence 1 (Mcl-1) and B-cell lymphoma-2 (Bcl-2) were found in NPTX1-overexpressing SMMC-7721 and MHCC-97h cells relative to control

BCL2L1 (Bcl-2-like protein 1) up-regulates the activity of BAD by binding.
  Evidence (PMID 10949026; in vitro): Bad dimerizes with bcl-xl at the mitochondrial membrane where it exert its killing effects. Phosphorylation of bad promotes its binding to 14-3-3 protein, which may sequester bad from bcl-xl, thus promoting cell cells survival.

CASP3 (Caspase-3) up-regulates the activity of BAD by cleavage.
  Evidence (PMID 15231831; Homo sapiens, neuron): Casp3 cleaves bad at asp-61. In addition, caspases convert bad(l) into a pro-death fragment that resembles the short splice variant.

Caspase 3 complex (complex: CASP3) up-regulates the activity of BAD by cleavage.
  Evidence (PMID 15231831; Homo sapiens, neuron): Casp3 cleaves bad at asp-61. In addition, caspases convert bad(l) into a pro-death fragment that resembles the short splice variant.

Calcineurin (complex: PPP3R1, PPP3CA) up-regulates the activity of BAD by dephosphorylation at Ser75 (EIRSRHSsYPAGTED), Ser99 (PFRGRSRsAPPNLWA).
  Evidence (PMID 10195903; Homo sapiens, HEK-293 cell): Ca2+-induced apoptosis through calcineurin dephosphorylation of BAD Calcineurin was found to dephosphorylate BAD, a pro-apoptotic member of the Bcl-2 family, thus enhancing BAD heterodimerization with Bcl-xL and promoting apoptosis.

PP2B (protein family: PPP3CB, PPP3CC, PPP3CA) up-regulates the activity of BAD by dephosphorylation.
  Evidence (PMID 10195903; Homo sapiens, HEK-293 cell; inferred from 70% family members): Ca2+-induced apoptosis through calcineurin dephosphorylation of BAD Calcineurin was found to dephosphorylate BAD, a pro-apoptotic member of the Bcl-2 family, thus enhancing BAD heterodimerization with Bcl-xL and promoting apoptosis.

PPP3CA (Protein phosphatase 3 catalytic subunit alpha) up-regulates the activity of BAD by dephosphorylation at Ser75 (EIRSRHSsYPAGTED), Ser99 (PFRGRSRsAPPNLWA).
  Evidence (PMID 10195903; in vitro): Calcineurin was found to dephosphorylate BAD, a pro-apoptotic member of the Bcl-2 family, thus enhancing BAD heterodimerization with Bcl-xL and promoting apoptosis.  Bcl-xL did not coimmunoprecipitate with BAD(S75E, S99E) protein (Fig. 2A), regardless of whether it was coexpressed with DCnA/B
  Evidence (PMID 10195903; Homo sapiens): Ca2+-induced apoptosis through calcineurin dephosphorylation of BAD Calcineurin was found to dephosphorylate BAD, a pro-apoptotic member of the Bcl-2 family, thus enhancing BAD heterodimerization with Bcl-xL and promoting apoptosis.

PPP3CB (Serine/threonine-protein phosphatase 2B catalytic subunit beta isoform) up-regulates the activity of BAD by dephosphorylation at Ser99 (PFRGRSRsAPPNLWA), Ser75 (EIRSRHSsYPAGTED).
  Evidence (PMID 10195903; Homo sapiens, HEK-293 cell): Ca2+-induced apoptosis through calcineurin dephosphorylation of BAD Calcineurin was found to dephosphorylate BAD, a pro-apoptotic member of the Bcl-2 family, thus enhancing BAD heterodimerization with Bcl-xL and promoting apoptosis.

PPP3CC (Serine/threonine-protein phosphatase 2B catalytic subunit gamma isoform) up-regulates the activity of BAD by dephosphorylation at Ser99 (PFRGRSRsAPPNLWA), Ser75 (EIRSRHSsYPAGTED).
  Evidence (PMID 10195903; Homo sapiens, HEK-293 cell): Ca2+-induced apoptosis through calcineurin dephosphorylation of BAD Calcineurin was found to dephosphorylate BAD, a pro-apoptotic member of the Bcl-2 family, thus enhancing BAD heterodimerization with Bcl-xL and promoting apoptosis.

CDK1 (Cyclin-dependent kinase 1) up-regulates the activity of BAD by phosphorylation at Ser91 (EGMGEEPsPFRGRSR).
  Evidence (PMID 24677263): CDK1-mediated Bcl-2 serine 70 phosphorylation enhances its pro-apoptotic function, whereas CDK1-mediated Bad serine 128 phosphorylation promotes apoptosis.

NPTX1 (Neuronal pentraxin-1) up-regulates the activity of BAD by relocalization.
  Evidence (PMID 23069675; Mus musculus, neuron): Immunofluorescence staining and subcellular fractionation analyses revealed increased mitochondrial translocation of Bad and Bax proteins from cytoplasm following OGD (4 h) and simultaneously increased release of Cyt C from mitochondria followed by activation of caspase-3. NP1 protein was immunoprecipitated with Bad and Bax proteins; OGD caused increased interactions of NP1 with Bad and Bax, thereby, facilitating their mitochondrial translocation and dissipation of mitochondrial membrane potential

HMOX1 (Heme oxygenase 1) increases the expression of BAD by transcriptional regulation (indirect).
  Evidence (PMID 26722274; Homo sapiens): The results of the present study indicated that knockdown of HMOX-1 significantly enhanced doxorubicin-induced apoptosis and downregulated the expression of Bcl-2 and Bcl-xL in breast cancer cells.

AVP (Vasopressin-neurophysin 2-copeptin) down-regulates BAD (indirect).
  Evidence (PMID 18402937; Homo sapiens, neuron, brain): Vp induces phosphorylation of the pro-apoptotic protein bad and prevents cytochrome c release.

Survival Factors (stimulus) down-regulates BAD (indirect).
  Evidence (PMID 9346240; Homo sapiens, neuron): Akt Phosphorylation of BAD Couples Survival Signals to the Cell-Intrinsic Death MachineryAkt phosphorylates BAD in vitro and in vivo, and blocks the BAD-induced death of primary neurons in a site-specific manner.

14-3-3 (protein family: YWHAQ, YWHAB, SFN, YWHAG, YWHAE, YWHAZ, YWHAH) down-regulates BAD by binding.
  Evidence (PMID 8929531; Homo sapiens): 14-3-3 blocks bad activity by promoting ser-155 phosphorylation, which induces the dissociation of bad and bcl-xl. in the presence of survival factor il-3, cells phosphorylated bad on two serine residues embedded in 14-3-3 consensus binding sites. Only the nonphosphorylated bad heterodimerized with bcl-x(l) at membrane sites to promote cell death.
  Evidence (PMID 10949026; Homo sapiens): 14-3-3 blocks bad activity by promoting ser-155 phosphorylation, which induces the dissociation of bad and bcl-xl. in the presence of survival factor il-3, cells phosphorylated bad on two serine residues embedded in 14-3-3 consensus binding sites. Only the nonphosphorylated bad heterodimerized with bcl-x(l) at membrane sites to promote cell death.

AKT (protein family: AKT1, AKT2, AKT3) down-regulates the activity of BAD by phosphorylation at Ser99 (PFRGRSRsAPPNLWA), Ser75 (EIRSRHSsYPAGTED), Ser118 (GRELRRMsDEFVDSF).
  Evidence (PMID 9346240; Homo sapiens, neuron): Experiments in this study reveal that akt phosphorylates bad both in vitro and in vivo and that akt-mediated phosphorylation of bad effectively blocks bad induced cell death.[...] In addition, these findings implicate a particular phosphorylation site on bad, serine 136, in the suppression of bad-mediated death by akt.[...]The Phosphorylation of bad may lead to the prevention of cell death via a mechanism that involves the selective association of the phosphorylated forms of bad with 14-3-3 protein isoforms. Akt phosphorylates bad in vitro and in vivo we show that growth factor activation of the pi3'k/akt signaling pathway culminates in the phosphorylation of the bcl-2 family member bad, thereby suppressing apoptosis and promoting cell survival. Akt phosphorylates bad in vitro and in vivo erbb-mediated phosphorylation of bad by akt promotes survival by blocking the interaction of this pro-apoptotic molecule with bcl-2 and bcl-x proteins
  Evidence (PMID 9381178; Homo sapiens, HEK-293 cell): Active Akt induced a significant increase in BAD phosphorylation. mutant BAD with alanine substitutions at Ser112 and Ser136 was not phosphorylated by active Akt . phosphorylation of BAD by Akt will preclude its binding to membrane-anchored Bcl-xL, leading to increased cell survival.

AKT1 (RAC-alpha serine/threonine-protein kinase) down-regulates the activity of BAD by phosphorylation at Ser118 (GRELRRMsDEFVDSF), Ser75 (EIRSRHSsYPAGTED), Ser99 (PFRGRSRsAPPNLWA).
  Evidence (PMID 9346240; Homo sapiens, neuron): Experiments in this study reveal that akt phosphorylates bad both in vitro and in vivo and that akt-mediated phosphorylation of bad effectively blocks bad induced cell death.[...] In addition, these findings implicate a particular phosphorylation site on bad, serine 136, in the suppression of bad-mediated death by akt.[...]The Phosphorylation of bad may lead to the prevention of cell death via a mechanism that involves the selective association of the phosphorylated forms of bad with 14-3-3 protein isoforms. Akt phosphorylates bad in vitro and in vivo we show that growth factor activation of the pi3'k/akt signaling pathway culminates in the phosphorylation of the bcl-2 family member bad, thereby suppressing apoptosis and promoting cell survival. Akt phosphorylates bad in vitro and in vivo erbb-mediated phosphorylation of bad by akt promotes survival by blocking the interaction of this pro-apoptotic molecule with bcl-2 and bcl-x proteins
  Evidence (PMID 9381178; Homo sapiens, HEK-293 cell): Active Akt induced a significant increase in BAD phosphorylation. mutant BAD with alanine substitutions at Ser112 and Ser136 was not phosphorylated by active Akt . phosphorylation of BAD by Akt will preclude its binding to membrane-anchored Bcl-xL, leading to increased cell survival.

AKT2 (RAC-beta serine/threonine-protein kinase) down-regulates BAD by phosphorylation at Ser99 (PFRGRSRsAPPNLWA), Ser118 (GRELRRMsDEFVDSF).
  Evidence (PMID 10949026; Homo sapiens): Ser-136 is the major phosphoacceptor site for akt;akt can weakly phosphorilate ser-155.

AKT3 (RAC-gamma serine/threonine-protein kinase) down-regulates BAD by phosphorylation at Ser99 (PFRGRSRsAPPNLWA), Ser118 (GRELRRMsDEFVDSF).
  Evidence (PMID 10949026; Homo sapiens): Ser-136 is the major phosphoacceptor site for akt;akt can weakly phosphorilate ser-155.

CHEK1 (Serine/threonine-protein kinase Chk1) down-regulates the activity of BAD by phosphorylation.
  Evidence (PMID 15736430; Homo sapiens): Chkl binds and phosphorylates BAD protein. Taken together, our results suggest that Chk1 may inactivate BAD by associating with and phosphorylating residues critical for BAD function in response to DNA damage.

ERK1/2 (protein family: MAPK3, MAPK1) down-regulates the activity of BAD by phosphorylation.
  Evidence (PMID 8929531; in vitro): The rapid phosphorylation of bad following il-3 connects a proximal survival signal with the bcl-2 family, modulating this checkpoint for apoptosis.phosphorylatedBAD is bound to 14-3-3 within the cytosol, while only nonphosphorylated BAD is heterodimerized with membrane-bound BCL-XL.

Gbeta (protein family: GNB5, GNB3, GNB1, GNB2, GNB4) down-regulates BAD by phosphorylation.
  Evidence (PMID 19777442; Homo sapiens, HeLa cell; inferred from 70% family members): Erk-1 map kinase prevents tnf-induced apoptosis through bad phosphorylation and inhibition of bax translocation in hela cells.

IKBKB (Inhibitor of nuclear factor kappa-B kinase subunit beta) down-regulates BAD by phosphorylation; acting in IKK-complex.
  Evidence (PMID 23332762; Homo sapiens): Ikk phosphorylates bad at serine-26 (ser26) and primes it for inactivation.

IKK-complex (complex: IKBKB, CHUK, IKBKG) down-regulates BAD by phosphorylation.
  Evidence (PMID 23332762; Homo sapiens): Ikk phosphorylates bad at serine-26 (ser26) and primes it for inactivation.

IKK-complex (complex: IKBKB, CHUK, IKBKG) down-regulates the activity of BAD by phosphorylation at Ser25 (AERGLGPsPAGDGPS).
  Evidence (PMID 23332762; Mus musculus, MEF cell): Ikk phosphorylates bad at serine-26 (ser26) and primes it for inactivation.

MAPK1 (Mitogen-activated protein kinase 1) down-regulates the activity of BAD by phosphorylation.
  Evidence (PMID 8929531; in vitro): The rapid phosphorylation of bad following il-3 connects a proximal survival signal with the bcl-2 family, modulating this checkpoint for apoptosis.phosphorylatedBAD is bound to 14-3-3 within the cytosol, while only nonphosphorylated BAD is heterodimerized with membrane-bound BCL-XL.

MAPK3 (Mitogen-activated protein kinase 3) down-regulates BAD by phosphorylation.
  Evidence (PMID 19777442; Homo sapiens, HeLa cell): Erk-1 map kinase prevents tnf-induced apoptosis through bad phosphorylation and inhibition of bax translocation in hela cells.

MAPK8 (Mitogen-activated protein kinase 8) down-regulates BAD by phosphorylation.
  Evidence (PMID 14967141; Homo sapiens): Jnk phosphorylates bad at threonine 201, thereby inhibiting bad association with the antiapoptotic molecule bcl-x(l)

PAK1 (Serine/threonine-protein kinase PAK 1) down-regulates BAD by phosphorylation at Ser75 (EIRSRHSsYPAGTED), Ser99 (PFRGRSRsAPPNLWA), Ser74 (VEIRSRHsSYPAGTE).
  Evidence (PMID 10611223; Homo sapiens): Pak phosphorylates bad in vitro and in vivo on ser112 and ser136, resulting in a markedly reduced interaction between bad and bcl-2 or bcl-x(l) and the increased association of bad with 14-3-3tau.
  Evidence (PMID 22096607; Homo sapiens): Bad is a pro-apoptotic member of the bcl-2 family of proteins, which can be phosphorylated on numerous sites to modulate binding to bcl-2 and 14-3-3 proteins and inhibit its pro-apoptotic activities. Together, these findings demonstrate that pak1 phosphorylates bad directly at s111, but phosphorylated s112 through raf-1. These two sites of bad serve as redundant regulatory sites for bcl-2 binding

PAK5 (Serine/threonine-protein kinase PAK 5) down-regulates the activity of BAD by phosphorylation at Ser75 (EIRSRHSsYPAGTED).
  Evidence (PMID 12897128; Chlorocebus aethiops, COS-7 cell): P21-Activated kinase 5 (Pak5) localizes to mitochondria and inhibits apoptosis by phosphorylating BAD. Pak5 phosphorylates BAD Ser-112

PI3K (complex: PIK3R1, PIK3CA) down-regulates the activity of BAD by phosphorylation.
  Evidence (PMID 15526160; Homo sapiens, mast cell): C-Kit promotes survival via PI3-kinase-dependent activation of Akt and phosphorylation of Bad, a pro-apoptotic molecule, at S136 in vivo.

PIM (protein family: PIM1, PIM3, PIM2) down-regulates the activity of BAD by phosphorylation at Ser99 (PFRGRSRsAPPNLWA), Ser118 (GRELRRMsDEFVDSF), Ser75 (EIRSRHSsYPAGTED).
  Evidence (PMID 16403219; Homo sapiens, HEK-293 cell): Pim kinases phosphorylate multiple sites on Bad and promote 14-3-3 binding and dissociation from Bcl-XL. pim kinases are constitutively active when expressed in HEK-293 cells and are able to phosphorylate the Bcl-2 family member Bad on three residues, Ser112, Ser136 and Ser155 in vitro and in cells.
  Evidence (PMID 16403219; Homo sapiens): All three Pim kinase family members predominantly phosphorylate Bad on Ser112 and in addition are capable of phosphorylating Bad on multiple sites associated with the inhibition of the pro-apoptotic function of Bad in HEK-293 cells. This would be consistent with the proposed function of Pim kinases in promoting cell proliferation and preventing cell death.

PIM (protein family: PIM1, PIM3, PIM2) down-regulates BAD by phosphorylation at Ser118 (GRELRRMsDEFVDSF).
  Evidence (PMID 10837473; Homo sapiens): Similar to pim1, pim2 phosphorylates bad, which antagonizes the pro-apoptotic function of bax

PIM1 (Serine/threonine-protein kinase pim-1) down-regulates the activity of BAD by phosphorylation at Ser118 (GRELRRMsDEFVDSF), Ser99 (PFRGRSRsAPPNLWA), Ser75 (EIRSRHSsYPAGTED).
  Evidence (PMID 16403219; Homo sapiens): Pim kinases phosphorylate multiple sites on Bad and promote 14-3-3 binding and dissociation from Bcl-XL. pim kinases are constitutively active when expressed in HEK-293 cells and are able to phosphorylate the Bcl-2 family member Bad on three residues, Ser112, Ser136 and Ser155 in vitro and in cells.
  Evidence (PMID 16403219; Homo sapiens): All three Pim kinase family members predominantly phosphorylate Bad on Ser112 and in addition are capable of phosphorylating Bad on multiple sites associated with the inhibition of the pro-apoptotic function of Bad in HEK-293 cells. This would be consistent with the proposed function of Pim kinases in promoting cell proliferation and preventing cell death.

PIM2 (Serine/threonine-protein kinase pim-2) down-regulates the activity of BAD by phosphorylation at Ser99 (PFRGRSRsAPPNLWA), Ser118 (GRELRRMsDEFVDSF), Ser75 (EIRSRHSsYPAGTED).
  Evidence (PMID 16403219; Homo sapiens, HEK-293 cell): Pim kinases phosphorylate multiple sites on Bad and promote 14-3-3 binding and dissociation from Bcl-XL. pim kinases are constitutively active when expressed in HEK-293 cells and are able to phosphorylate the Bcl-2 family member Bad on three residues, Ser112, Ser136 and Ser155 in vitro and in cells.
  Evidence (PMID 16403219; Homo sapiens, HEK-293 cell): All three Pim kinase family members predominantly phosphorylate Bad on Ser112 and in addition are capable of phosphorylating Bad on multiple sites associated with the inhibition of the pro-apoptotic function of Bad in HEK-293 cells. This would be consistent with the proposed function of Pim kinases in promoting cell proliferation and preventing cell death.

PIM2 (Serine/threonine-protein kinase pim-2) down-regulates BAD by phosphorylation at Ser118 (GRELRRMsDEFVDSF).
  Evidence (PMID 10837473; Homo sapiens): Similar to pim1, pim2 phosphorylates bad, which antagonizes the pro-apoptotic function of bax

PIM3 (Serine/threonine-protein kinase pim-3) down-regulates the activity of BAD by phosphorylation at Ser118 (GRELRRMsDEFVDSF), Ser75 (EIRSRHSsYPAGTED), Ser99 (PFRGRSRsAPPNLWA).
  Evidence (PMID 16403219; Homo sapiens, HEK-293 cell): Pim kinases phosphorylate multiple sites on Bad and promote 14-3-3 binding and dissociation from Bcl-XL. pim kinases are constitutively active when expressed in HEK-293 cells and are able to phosphorylate the Bcl-2 family member Bad on three residues, Ser112, Ser136 and Ser155 in vitro and in cells.
  Evidence (PMID 16403219; Homo sapiens, HEK-293 cell): All three Pim kinase family members predominantly phosphorylate Bad on Ser112 and in addition are capable of phosphorylating Bad on multiple sites associated with the inhibition of the pro-apoptotic function of Bad in HEK-293 cells. This would be consistent with the proposed function of Pim kinases in promoting cell proliferation and preventing cell death.

PKA (protein family: PRKACA, PRKACG, PRKACB) down-regulates BAD by phosphorylation.
  Evidence (PMID 10230396; Homo sapiens; inferred from 70% family members): Ser-155 is the major phosphoacceptor site for pka on bad, but that pka also phosphorylates ser-112 and ser-136. Phosphorylated bad appears to be the inactive moiety. These results implicate pkac as the candidate kinase for s112 phosphorylation in vivo.

PRKACA (cAMP-dependent protein kinase catalytic subunit alpha) down-regulates the activity of BAD by phosphorylation at Ser75 (EIRSRHSsYPAGTED), Ser99 (PFRGRSRsAPPNLWA), Ser118 (GRELRRMsDEFVDSF).
  Evidence (PMID 10230394; Homo sapiens): Phosphorylation and inactivation of BAD by mitochondria-anchored protein kinase A Collectively, these results implicate PKA as the principal mitochondria-based S112 kinase.
  Evidence (PMID 10949026; in vitro): Survival factors, acting through kinases such as Akt and PKA, induce endogenous BAD phosphorylation at two evolutionarily conserved sites, Ser-112 and Ser-136, which leads to the translocation of BAD from the mitochondria to the cytoplasm and the inhibition of BAD-dependent death
  Evidence (PMID 10880354; Chlorocebus aethiops, COS-7 cell): Ser(155) is phosphorylated preferentially by PKA in vitro and is the only residue in BAD that becomes phosphorylated when cells are exposed to cAMP-elevating agents. The phosphorylation of BAD at Ser(155) prevents it from binding to Bcl-X(L) and promotes its interaction with 14-3-3 proteins.

PRKACA (cAMP-dependent protein kinase catalytic subunit alpha) down-regulates BAD by phosphorylation at Ser99 (PFRGRSRsAPPNLWA), Ser75 (EIRSRHSsYPAGTED), Ser118 (GRELRRMsDEFVDSF).
  Evidence (PMID 10949026; Homo sapiens): Ser-155 is the major phosphoacceptor site for pka on bad, but that pka also phosphorylates ser-112 and ser-136. Phosphorylated bad appears to be the inactive moiety. These results implicate pkac as the candidate kinase for s112 phosphorylation in vivo.
  Evidence (PMID 10230394; Homo sapiens): Ser-155 is the major phosphoacceptor site for pka on bad, but that pka also phosphorylates ser-112 and ser-136. Phosphorylated bad appears to be the inactive moiety. These results implicate pkac as the candidate kinase for s112 phosphorylation in vivo.
  Evidence (PMID 18794113; Homo sapiens): Ser-155 is the major phosphoacceptor site for pka on bad, but that pka also phosphorylates ser-112 and ser-136. Phosphorylated bad appears to be the inactive moiety. These results implicate pkac as the candidate kinase for s112 phosphorylation in vivo.

PRKACB (cAMP-dependent protein kinase catalytic subunit beta) down-regulates BAD by phosphorylation at Ser118 (GRELRRMsDEFVDSF), Ser99 (PFRGRSRsAPPNLWA), Ser75 (EIRSRHSsYPAGTED).
  Evidence (PMID 10949026; Homo sapiens): Ser-155 is the major phosphoacceptor site for pka on bad, but that pka also phosphorylates ser-112 and ser-136.

PRKACG (cAMP-dependent protein kinase catalytic subunit gamma) down-regulates BAD by phosphorylation at Ser118 (GRELRRMsDEFVDSF), Ser75 (EIRSRHSsYPAGTED), Ser99 (PFRGRSRsAPPNLWA).
  Evidence (PMID 10949026; Homo sapiens): Ser-155 is the major phosphoacceptor site for pka on bad, but that pka also phosphorylates ser-112 and ser-136. Phosphorylated bad appears to be the inactive moiety. These results implicate pkac as the candidate kinase for s112 phosphorylation in vivo.
  Evidence (PMID 10230396; Homo sapiens): Ser-155 is the major phosphoacceptor site for pka on bad, but that pka also phosphorylates ser-112 and ser-136. Phosphorylated bad appears to be the inactive moiety. These results implicate pkac as the candidate kinase for s112 phosphorylation in vivo.

PRKACG (cAMP-dependent protein kinase catalytic subunit gamma) down-regulates the activity of BAD by phosphorylation at Ser99 (PFRGRSRsAPPNLWA).
  Evidence (PMID 10949026; in vitro): Survival factors, acting through kinases such as Akt and PKA, induce endogenous BAD phosphorylation at two evolutionarily conserved sites, Ser-112 and Ser-136, which leads to the translocation of BAD from the mitochondria to the cytoplasm and the inhibition of BAD-dependent death

PRKCA (Protein kinase C alpha type) down-regulates the activity of BAD by phosphorylation at Ser99 (PFRGRSRsAPPNLWA), Ser75 (EIRSRHSsYPAGTED).
  Evidence (PMID 24909179; Homo sapiens): Phosphorylation of BAD at ser112 and ser136 in the setting of lapatinib treatment was fully restored by PRKACA expression in BT474, SKBr3, and ZR-75-30 cells (XREF_FIG). We found that neither PRKACA nor PIM1 restored MAPK or PI3K activation after lapatinib or trastuzumab treatment, but rather inactivated the pro apoptotic protein BAD, thereby permitting survival signaling through BCL-XL.

PRKCE (Protein kinase C epsilon type) down-regulates BAD by phosphorylation at Ser118 (GRELRRMsDEFVDSF), Ser75 (EIRSRHSsYPAGTED), Ser99 (PFRGRSRsAPPNLWA).
  Evidence (PMID 20179209; Homo sapiens): Pkcs phosphorylate bad under in vitro conditions, and the association of phosphorylated bad with pkc-mu or pkc-epsilon, as shown by immunoprecipitation, indicated direct involvement of pkcs in bad phosphorylation. To confirm these results, cells overexpressing pegfp-n1, wt-bad, or bad with a single site mutated (ser112ala;ser136ala;ser155ala), two sites mutated (ser(112/136)ala;ser(112/155)ala;ser(136/155)ala), or the triple mutant were tested. Igf-i protected completely against rapamycin-induced apoptosis in cells overexpressing wt-bad and mutants having either one or two sites of phosphorylation mutated

PRKCI (Protein kinase C iota type) down-regulates BAD by phosphorylation at Ser99 (PFRGRSRsAPPNLWA), Ser75 (EIRSRHSsYPAGTED), Ser118 (GRELRRMsDEFVDSF).
  Evidence (PMID 21419810; Homo sapiens, glioblastoma cell): In-vitro kinase activity assay showed that pkc-_ directly phosphorylated bad at phospho specific residues, ser-112, ser-136 and ser-155 which in turn induced inactivation of bad and disruption of bad/bcl-xl dimer

PRKD1 (Serine/threonine-protein kinase D1) down-regulates BAD by phosphorylation at Ser99 (PFRGRSRsAPPNLWA), Ser75 (EIRSRHSsYPAGTED), Ser118 (GRELRRMsDEFVDSF).
  Evidence (PMID 20179209; Homo sapiens): Pkcs phosphorylate bad under in vitro conditions, and the association of phosphorylated bad with pkc-mu or pkc-epsilon, as shown by immunoprecipitation, indicated direct involvement of pkcs in bad phosphorylation. To confirm these results, cells overexpressing pegfp-n1, wt-bad, or bad with a single site mutated (ser112ala;ser136ala;ser155ala), two sites mutated (ser(112/136)ala;ser(112/155)ala;ser(136/155)ala), or the triple mutant were tested. Igf-i protected completely against rapamycin-induced apoptosis in cells overexpressing wt-bad and mutants having either one or two sites of phosphorylation mutated

RAF1 (RAF proto-oncogene serine/threonine-protein kinase) down-regulates BAD by phosphorylation at Ser75 (EIRSRHSsYPAGTED), Ser118 (GRELRRMsDEFVDSF).
  Evidence (PMID 15849194; Homo sapiens; Ser112 corresponds to EIRSRHSsYPAGTED): Raf-1 protects cells from apoptosis, independently of its signals to MEK and ERK, by translocating to the mitochondria where it binds Bcl-2 and displaces BAD Upon phosphorylation by Pak1, Raf-1 translocates to mitochondria and phosphorylates BAD at Ser-112.
  Evidence (PMID 17535812; Homo sapiens): The activation of several major anti-apoptotic signaling pathways correlates with an increase in the phosphorylation of bad on ser-112, ser-136, and ser-155. These phosphorylation events result in bad inactivation through sequestration by 14-3-3 proteins

RPS6K (protein family: RPS6KA5, RPS6KA4, RPS6KA3, RPS6KA2, RPS6KA1) down-regulates the activity of BAD by phosphorylation at Ser153 (SWTRVFQsWWDRNLG), Ser75 (EIRSRHSsYPAGTED), Ser118 (GRELRRMsDEFVDSF).
  Evidence (PMID 10837486; Homo sapiens, HEK-293 cell): We report here that the phosphorylation of BAD at Ser-155 within the BH3 domain is a second phosphorylation-dependent mechanism that inhibits the death-promoting activity of BAD. Protein kinase A, RSK1, and survival factor signaling stimulate phosphorylation of BAD at Ser-155, blocking the binding of BAD to Bcl-XL. RSK1 phosphorylates BAD at both Ser-112 and Ser-155 and rescues BAD-mediated cell death in a manner dependent upon phosphorylation at both sites.
  Evidence (PMID 18246127; Homo sapiens, melanoma cell): To understand the mechanisms underlying B-RAF effects on cell survival we initially analysed the Bcl-2 family protein, Bad, that is phosphorylated by RSK1 at the inhibitory serine-75 residue in a MEK-dependent manner in melanoma cells
  Evidence (PMID 10837486; Homo sapiens, HEK-293 cell): Rsk1, and survival factor signaling stimulate phosphorylation of bad at ser-155, blocking the binding of bad to bcl-xl.

RPS6KA1 (Ribosomal protein S6 kinase alpha-1) down-regulates the activity of BAD by phosphorylation at Ser153 (SWTRVFQsWWDRNLG), Ser118 (GRELRRMsDEFVDSF), Ser75 (EIRSRHSsYPAGTED).
  Evidence (PMID 10837486; Homo sapiens, HEK-293 cell): We report here that the phosphorylation of BAD at Ser-155 within the BH3 domain is a second phosphorylation-dependent mechanism that inhibits the death-promoting activity of BAD. Protein kinase A, RSK1, and survival factor signaling stimulate phosphorylation of BAD at Ser-155, blocking the binding of BAD to Bcl-XL. RSK1 phosphorylates BAD at both Ser-112 and Ser-155 and rescues BAD-mediated cell death in a manner dependent upon phosphorylation at both sites.
  Evidence (PMID 10837486; Homo sapiens, HEK-293 cell): Rsk1, and survival factor signaling stimulate phosphorylation of bad at ser-155, blocking the binding of bad to bcl-xl.
  Evidence (PMID 10558990; Homo sapiens, HEK-293 cell): The rsks catalyze the phosphorylation of the pro-apoptotic protein bad at serine 112 to promote cell survival.
  Evidence (PMID 18246127; Homo sapiens, melanoma cell): To understand the mechanisms underlying B-RAF effects on cell survival we initially analysed the Bcl-2 family protein, Bad, that is phosphorylated by RSK1 at the inhibitory serine-75 residue in a MEK-dependent manner in melanoma cells

RPS6KA2 (Ribosomal protein S6 kinase alpha-2) down-regulates the activity of BAD by phosphorylation at Ser118 (GRELRRMsDEFVDSF).
  Evidence (PMID 10837486; Homo sapiens, HEK-293 cell): We report here that the phosphorylation of BAD at Ser-155 within the BH3 domain is a second phosphorylation-dependent mechanism that inhibits the death-promoting activity of BAD. Protein kinase A, RSK1, and survival factor signaling stimulate phosphorylation of BAD at Ser-155, blocking the binding of BAD to Bcl-XL. RSK1 phosphorylates BAD at both Ser-112 and Ser-155 and rescues BAD-mediated cell death in a manner dependent upon phosphorylation at both sites.

RPS6KA2 (Ribosomal protein S6 kinase alpha-2) down-regulates BAD by phosphorylation at Ser75 (EIRSRHSsYPAGTED).
  Evidence (PMID 19282669; Homo sapiens): The rsks catalyze the phosphorylation of the pro-apoptotic protein bad at serine 112 to promote cell survival.

RPS6KA3 (Ribosomal protein S6 kinase alpha-3) down-regulates BAD by phosphorylation at Ser75 (EIRSRHSsYPAGTED).
  Evidence (PMID 19282669; Homo sapiens): The rsks catalyze the phosphorylation of the pro-apoptotic protein bad at serine 112 to promote cell survival.

RPS6KA5 (Ribosomal protein S6 kinase alpha-5) down-regulates the activity of BAD by phosphorylation at Ser118 (GRELRRMsDEFVDSF).
  Evidence (PMID 12213813): Phosphorylation of Bad at Ser112 in response to growth factors or cytokines is generally linked to cell survival. Knockdown of MSK1 suppressed Bad phosphorylation after calcium ionophore A23187 treatment in neuronal cells

RPS6KB1 (Ribosomal protein S6 kinase beta-1) down-regulates the activity of BAD by phosphorylation.
  Evidence (PMID 24771995; Homo sapiens): P70S6K, the downstream target of mTORC1, can phosphorylate and inactivate pro apoptotic BAD by producing a reaction that disrupts BAD 's binding to other pro apoptotic molecules thereby allowing cell survival. p70S6K, the downstream target of mTORC1, can phosphorylate and inactivate pro-apoptotic BAD by producing a reaction that disrupts BAD's binding to other pro-apoptotic molecules thereby allowing cell survival. xref , xref On the other hand, in a recent study, Li et al showed that increased expression of anti-apoptotic BCL2 was induced in myeloid progenitor cells upon activation of p76S6K, thereby promoting cell survival. xref Further studies are needed to better understand the effect of rapamycin and its derivatives on apoptosis in various cancer cells.